Complex: NUFIP1-ZNHIT3, C/D snoRNP assembly complex
Organism: Homo sapiens
Complex Portal accession: CPX-26755
Also called: snoRNP biogenesis complex
Assembly: Heterodimer

Box C/D small nucleolar ribonucleoproteins (snoRNP) biogenesis complex. The complex interacts with four core proteins of Box C/D snoRNPs, SNU13 (P55769), FBL (P22087), NOP56 (O00567), and NOP58 (Q12499), facilitating the formation of partial pre-snoRNP complexes by these proteins in the presence of snoRNA. This is an essential early step in the biogenesis of snoRNPs, initiating the hierarchical assembly of snoRNPs and thus ensuring correct snoRNP-dependent 2'-O-methyltransferase activity.

Properties: The complex is stabilized by extensive alpha-helical interactions; five alpha-helices of HIT1 form a claw-like structure that clamps helix alpha-1 of RSA1 (residues 317-352). Helix alpha-2 of RSA1 packs against the exposed surface of HIT1 helix alpha-3, with RSA1 helix alpha-1 (residues 320-334) forming the architectural core of the heterodimer.

Gene Ontology: nucleus (GO:0005634); ribosome biogenesis (GO:0042254); box C/D snoRNP assembly (GO:0000492)

Components:
1. ZNHIT3 (Zinc finger HIT domain-containing protein 3, UniProt Q15649), 1 copy
2. NUFIP1 (FMR1-interacting protein NUFIP1, UniProt Q9UHK0), 1 copy

Disease: PEHO (Progressive encephalopathy with Edema, Hypsarrhythmia and Optic atrophy) syndrome is a rare neurodegenerative disorder belonging to the group of infantile progressive encephalopathies.[MONDO:0009841]
Evidence: physical interaction evidence used in manual assertion (ECO:0000353); intact:EBI-55018053
References: PMID 27594683, PMID 41366789